microRNA: hsa-miR-1914-5p
Species: Homo sapiens
Database: DIANA-TarBase

Experimentally supported targets (1):
SLIRP
